Novel Pathways for Targeting Tumor Angiogenesis in Metastatic Breast Cancer
Novel Pathways for Targeting Tumor Angiogenesis in Metastatic Breast Cancer. Jordan A. Harry, et al. Front Oncol. 2021;11:772305. PMC8678517, F2

Endothelial BMP9 and TGFβ signaling via the Alk1 signaling axis. (A) Conventional endothelial BMP9 and BMP10 signaling via a receptor complex of Alk1 and BMPR-II leads to transient activation of downstream SMAD signaling, endothelial quiescence and vascular stability. Previous therapeutic studies have pursued vascular normalization by supplementing this pathway with recombinant BMP9. (B) Alk1 can also partner with ALK5 and TGFβR2 to form a receptor complex for TGFβ to promote angiogenesis. (C) BMPR-II loss causes signaling via alternative type-II receptors, such as ActR-IIa/b, which can promote angiogenesis via the chronic activation of canonical SMAD signaling. Therapeutic targeting of pre-angiogenic signaling of TGFβ or BMP9 via Alk1 has been pursued by receptor blockade with PF-03446962 or the Alk1-Fc ligand trap, Dalantercept.

Automatic matches of the figure's words to Homo sapiens gene names (unchecked): SMAD4, SMAD1, SMAD5, SMAD9, BMP10, TGFBR2, SMAD2, SMAD3, ACTR2
